Reaction: S-methyl-5'-thioadenosine (MNXM1101977) + H(+) (MNXM1) + N-octanoyl-L-Homoserine lactone (MNXM63306) + a soluble [acyl-carrier protein] (MNXM740695) = S-adenosyl-L-methionine (MNXM1363767) + O-(S-octanoylpantetheine-4'-phosphoryl)-L-serine residue (MNXM728539)
Mass and charge balanced.
Compounds:
- S-methyl-5'-thioadenosine (MNXM1101977; chebi:17509), C11H15N5O3S, charge 0, SMILES CSC[C@H]1O[C@@H](N2C=NC3=C2N=CN=C3N)[C@H](O)[C@@H]1O
- H(+) (MNXM1; mnx:PROTON), H, charge 1, SMILES [H+]
- N-octanoyl-L-Homoserine lactone (MNXM63306; chebi:195581), C12H21NO3, charge 0, SMILES CCCCCCCC(=O)N[C@H]1CCOC1=O
- a soluble [acyl-carrier protein] (MNXM740695; metacycM:ACP), C14H25N3O8PS*2, charge -1, SMILES [*]N[C@@H](COP(=O)([O-])OCC(C)(C)[C@@H](O)C(=O)NCCC(=O)NCCS)C([*])=O
- S-adenosyl-L-methionine (MNXM1363767; chebi:59789), C15H23N6O5S, charge 1, SMILES C[S+](CC[C@H]([NH3+])C(=O)[O-])C[C@H]1O[C@@H](N2C=NC3=C2N=CN=C3N)[C@H](O)[C@@H]1O
- O-(S-octanoylpantetheine-4'-phosphoryl)-L-serine residue (MNXM728539; chebi:78463), C22H39N3O9PS*2, charge -1, SMILES [*]N[C@@H](COP(=O)([O-])OCC(C)(C)[C@@H](O)C(=O)NCCC(=O)NCCSC(=O)CCCCCCC)C([*])=O

The same reaction in each source database:
- MetaCyc: S-adenosyl-L-methionine + an octanoyl-[acp] = a soluble [acyl-carrier protein] + S-methyl-5'-thioadenosine + VAI-1-2 + H+

Names: acyl-homoserine-lactone synthase
EC numbers: 2.3.1.184 (acyl-homoserine-lactone synthase)
Source identifiers: MetaCyc RXN-10025
MetaNetX MNXR116278
